Tetrahydrofolate Interconversion 4 (Mouse)
Organism: Mus musculus
Type: Gene Ontology causal activity model
wasDerivedFrom: gomodel:R-HSA-196757 [IRI]
Gene products: Mthfd1l, Mthfd2l, Shmt2

Steps, upstream to downstream:
1. glycine hydroxymethyltransferase activity, enabled by Shmt2 [mutant phenotype: PMID 34383924]
   occurs in: mitochondrial matrix [PMID 34383924]
   part of: tetrahydrofolate interconversion (part of formate biosynthetic process (primary output formate)) [PMID 34383924]
   provides input for step 3 (Mthfd2l methylenetetrahydrofolate dehydrogenase (NAD+) activity); step 2 (Mthfd2l methylenetetrahydrofolate dehydrogenase (NADP+) activity)

2. methylenetetrahydrofolate dehydrogenase (NADP+) activity, enabled by Mthfd2l [sequence orthology: PMID 24733394]
   5,10-methylenetetrahydrofolate(2-) + NADP(3-) => (6R)-5,10-methenyltetrahydrofolate + NADPH(4-)
   occurs in: mitochondrial matrix [PMID 24733394]
   part of: tetrahydrofolate interconversion (part of formate biosynthetic process (primary output formate)) [PMID 24733394]
   provides input for step 4 (Mthfd2l methenyltetrahydrofolate cyclohydrolase activity)

3. methylenetetrahydrofolate dehydrogenase (NAD+) activity, enabled by Mthfd2l [sequence orthology: PMID 24733394]
   5,10-methylenetetrahydrofolate(2-) + NAD(1-) => (6R)-5,10-methenyltetrahydrofolate + NADH(2-)
   occurs in: mitochondrial matrix [PMID 24733394]
   part of: tetrahydrofolate interconversion (part of formate biosynthetic process (primary output formate)) [PMID 24733394]
   provides input for step 4 (Mthfd2l methenyltetrahydrofolate cyclohydrolase activity)

4. methenyltetrahydrofolate cyclohydrolase activity, enabled by Mthfd2l [sequence orthology: PMID 24733394]
   water + (6R)-5,10-methenyltetrahydrofolate => 10-formyltetrahydrofolate(2-)
   occurs in: mitochondrial matrix [PMID 24733394]
   part of: tetrahydrofolate interconversion (part of formate biosynthetic process (primary output formate)) [PMID 24733394]
   provides input for step 5 (Mthfd1l formate-tetrahydrofolate ligase activity)

5. formate-tetrahydrofolate ligase activity, enabled by Mthfd1l [mutant phenotype: PMID 23267094]
   hydrogenphosphate + ADP(3-) + 10-formyltetrahydrofolate(2-) => (6S)-5,6,7,8-tetrahydrofolic acid + ATP(4-) + formate
   occurs in: mitochondrial matrix [PMID 29483189]
   part of: tetrahydrofolate interconversion (part of formate biosynthetic process (primary output formate)) [PMID 23267094]
   provides input for step 6 (transporter activity)

6. transporter activity
   ends in: cytosol
   part of: formate biosynthetic process (primary output formate)
   primary input: formate
   starts from: mitochondrial matrix